Pathway: adenosylcobalamin biosynthesis
Organism: Nostoc punctiforme (strain ATCC 29133 / PCC 73102)

Class: Cofactor biosynthesis

Member: Cobyric acid synthase, gene cobQ (Npun_F0495), UniProt B2J764
  Function: Catalyzes amidations at positions B, D, E, and G on adenosylcobyrinic A,C-diamide. NH(2) groups are provided by glutamine, and one molecule of ATP is hydrogenolyzed for each amidation.
  Evidence for the pathway: by sequence model
